Corona Virus Disease 2019 (COVID-19) as a System-Level Infectious Disease With Distinct Sex Disparities
Corona Virus Disease 2019 (COVID-19) as a System-Level Infectious Disease With Distinct Sex Disparities. Modjtaba Emadi-Baygi, et al. Front Immunol. 2021;12:778913. PMC8667725, F1

SARS-CoV-2 and Renin-Angiotensin System (RAS) interactions. (A) SARS-CoV-2 infection is mediated via the human Angiotensin-Converting Enzyme 2 (ACE2), which would cause ACE2 downregulation. Subsequent block of Ang II/Ang–(1-7) metabolism lead to the high levels of Ang II production through ACE upregulation. The imbalanced Ang II/Ang 1–7 causes the suppression of AT2 and Mas receptors with anti-inflammatory properties. In contrast, Ang II and its receptor AT1R activations induce pro-inflammatory effects, fibrosis, and thrombosis, leading to Acute Respiratory Distress Syndrome (ARDS) in lungs. (B) In patients with comorbidities, including hypertension, administration of RAS blockers (e.g., ACE-I, and ARBs) suppresses the ACE pathway. In these patients, SARS-CoV-2 infection increase ACE2 expression. Upregulated ACE-2 converts Ang I to Ang–(1-9) and Ang–(1-7), activating the bradykinin pathway via MAS and AT2R receptors. Upregulated bradykinin (bradykinin storm) in the lungs of COVID-19 patients would increase SARS-CoV-2 virulence by inducing hypotension, vascular permeability, water loss, and inflammation.

Text mining of the figure suggests these Homo sapiens genes: ACE, ANGPT2, VPS51, AGTR1, ACE2, BEST1, LINC00689
